arl15b (ZFIN:ZDB-GENE-080813-2)
Organism: Danio rerio
Type: Gene Ontology causal activity model

Annotated activities:
- arl15b acts causally upstream of or within magnesium ion homeostasis [PMID 29093028]